Pathway figure: NMI and EMT
Paper: NMI and EMT. Rajeev S. Samant, et al. Oncoscience. 2014;1(7):476-477. PMC4278318, F1
Automatic matches of the figure's words to Homo sapiens gene names (unchecked): JAK1, STAT1, NMI

Caption: IFN-γ – interferon gamma; JAK1 – Janus kinase-1; STAT1/5 – signal transducer and activator of transcription-1/5; NMI – N-myc interactor; TGF-B/ SMAD – TGF-β/SMAD pathway;? represents possible other mechanisms.477
